Curated chemical-gene interactions, Comparative Toxicogenomics Database
Organism: Girardinichthys viviparus

The compound results in increased activity of protein:
- ADH, CYP1A1 (PMID 17049376)
- CAT (PMID 16829149)

The compound results in decreased activity of protein:
- SOD1, SOD2 (PMID 16829149)

Compound: Polychlorinated Biphenyls (MeSH D011078)
